diamine N-acetyltransferase
Rhea reaction RHEA:11116

Enzyme classification: EC 2.3.1.57, diamine N-acetyltransferase
Equation: an alkane-alpha,omega-diamine + acetyl-CoA = an N-acetylalkane-alpha,omega-diamine + CoA + H(+)
Left side:
- an alkane-alpha,omega-diamine: POLYMER:9766; formula C2H10N2(CH2)n, charge (2)(0)n; polymer of CHEBI:70977
- acetyl-CoA [acetyl-CoA(4−)]: CHEBI:57288; formula C23H34N7O17P3S, charge -4; SMILES CC(=O)SCCNC(=O)CCNC(=O)[C@H](O)C(C)(C)COP(=O)([O-])OP(=O)([O-])OC[C@H]1O[C@@H](n2cnc3c(N)ncnc32)[C@H](O)[C@@H]1OP(=O)([O-])[O-]
Right side:
- an N-acetylalkane-alpha,omega-diamine: POLYMER:9767; formula C4H11N2O(CH2)n, charge (1)(0)n; polymer of CHEBI:70988
- CoA [coenzyme A(4−)]: CHEBI:57287; formula C21H32N7O16P3S, charge -4; SMILES CC(C)(COP(=O)([O-])OP(=O)([O-])OC[C@H]1O[C@@H](n2cnc3c(N)ncnc32)[C@H](O)[C@@H]1OP(=O)([O-])[O-])[C@@H](O)C(=O)NCCC(=O)NCCS
- H(+) [hydron]: CHEBI:15378; formula H, charge 1; SMILES [H+]
Status: approved, chemically balanced.
Gene Ontology function: GO:0004145 diamine N-acetyltransferase activity
Cross-references: EcoCyc DIAMACTRANS-RXN; MetaCyc DIAMACTRANS-RXN; KEGG R03910
General form of 5 reaction(s):
- putrescine + acetyl-CoA = N-acetylputrescine + CoA + H(+) (RHEA:25181)
- spermidine + acetyl-CoA = N(1)-acetylspermidine + CoA + H(+) (RHEA:28150)
- spermidine + acetyl-CoA = N(8)-acetylspermidine + CoA + H(+) (RHEA:28270)
- cadaverine + acetyl-CoA = N-acetylcadaverine + CoA + H(+) (RHEA:79547)
- sym-homospermidine + acetyl-CoA = N(1)-acetyl-sym-homospermidine + CoA + H(+) (RHEA:79551)

Enzymes curated in Swiss-Prot (21 proteins, 16 organisms):
- Bacillus subtilis (strain 168): paiA, Spermidine/spermine N(1)-acetyltransferase (P21340; experimental; PMID:16210326); bltD, Spermine/spermidine N(1)-acetyltransferase (P39909; experimental; PMID:10359661)
- Cryptosporidium parvum (strain Iowa II): SSAT, Diamine acetyltransferase (Q5CPU3; experimental; PMID:17289169)
- Escherichia coli (strain K12): speG, Spermidine N(1)-acetyltransferase (P0A951; experimental; PMID:33826189, PMID:7052085, PMID:8077207)
- Homo sapiens (Human): SAT1, Diamine acetyltransferase 1 (P21673; physiological direction left-to-right; experimental; PMID:15283699, PMID:16455797, PMID:17516632); SAT2, Thialysine N-epsilon-acetyltransferase (Q96F10; curator inference; PMID:12803540)
- Mus musculus (Mouse): Sat1, Diamine acetyltransferase 1 (P48026; physiological direction left-to-right; experimental; PMID:18690703); Sat2, Thialysine N-epsilon-acetyltransferase (Q6P8J2; by similarity)
- Thermoplasma acidophilum (strain ATCC 25905 / DSM 1728 / JCM 9062 / NBRC 15155 / AMRC-C165): paiA, Spermidine N(1)-acetyltransferase (Q9HL57; experimental; PMID:21633970)
- Vibrio cholerae serotype O1 (strain ATCC 39315 / El Tor Inaba N16961): speG, Spermidine N(1)-acetyltransferase (Q9KL03; experimental; PMID:25623305)
- Bacillus subtilis subsp. natto (strain BEST195): bltD, Probable spermine N(1)-acetyltransferase (D4FZ53; curator inference; PMID:29142164)
- Bos taurus (Bovine): SAT1, Diamine acetyltransferase 1 (Q3T0Q0; physiological direction left-to-right; by similarity); SAT2, Thialysine N-epsilon-acetyltransferase (Q7PCJ8; by similarity)
- Cricetulus griseus (Chinese hamster) (Cricetulus barabensis griseus): SAT1, Diamine acetyltransferase 1 (Q9JHW6; physiological direction left-to-right; by similarity)
- Escherichia coli O157:H7: speG, Spermidine N(1)-acetyltransferase (P0A952; by similarity)
- Gallus gallus (Chicken): SAT1, Diamine acetyltransferase 1 (Q8AXL1; physiological direction left-to-right; by similarity)
- Mesocricetus auratus (Golden hamster): SAT1, Diamine acetyltransferase 1 (Q01612; physiological direction left-to-right; by similarity)
- Mus saxicola (Elliot's brown spiny mouse) (Rock-loving mouse): Sat1, Diamine acetyltransferase 1 (P49431; physiological direction left-to-right; by similarity)
- Sus scrofa (Pig): SAT1, Diamine acetyltransferase 1 (Q28999; physiological direction left-to-right; by similarity); SAT2, Thialysine N-epsilon-acetyltransferase (Q7PCJ9; by similarity)
- Wigglesworthia glossinidia brevipalpis: speG, Spermidine N(1)-acetyltransferase (P0DKR8; by similarity)

Literature: PMID:18690703, PMID:17289169, PMID:7052085, PMID:7150547, PMID:8077207, PMID:17516632, PMID:16210326, PMID:16455797
